RHEA:59348: D-maltobiono-1,5-lactone + H2O = D-maltobionate + H(+)

Left side:
- D-maltobiono-1,5-lactone: CHEBI:143029; formula C12H20O11, charge 0; SMILES O=C1O[C@H](CO)[C@@H](O[C@H]2O[C@H](CO)[C@@H](O)[C@H](O)[C@H]2O)[C@H](O)[C@H]1O
- H2O [water]: CHEBI:15377; formula H2O, charge 0; SMILES O
Right side:
- D-maltobionate: CHEBI:143067; formula C12H21O12, charge -1; SMILES O=C([O-])[C@H](O)[C@@H](O)[C@H](O[C@H]1O[C@H](CO)[C@@H](O)[C@H](O)[C@H]1O)[C@H](O)CO
- H(+) [hydron]: CHEBI:15378; formula H, charge 1; SMILES [H+]
Reaction SMILES (left to right): O=C1O[C@H](CO)[C@@H](O[C@H]2O[C@H](CO)[C@@H](O)[C@H](O)[C@H]2O)[C@H](O)[C@H]1O.[H]O[H]>>O=C([O-])[C@H](O)[C@@H](O)[C@H](O[C@H]1O[C@H](CO)[C@@H](O)[C@H](O)[C@H]1O)[C@H](O)CO.[H+]
Status: approved, chemically balanced.
Comment: This reaction can occur spontaneously.

Literature: PMID:11179980
